Comparative Proteomic Analyses Provide New Insights into Low Phosphorus Stress Responses in Maize Leaves
Comparative Proteomic Analyses Provide New Insights into Low Phosphorus Stress Responses in Maize Leaves. Kewei Zhang, et al. PLoS One. 2014;9(5):e98215. PMC4032345, F3

The proteins identified by MALDI-TOF/MS were characterized into subcellular metabolic pathways. Protein expression patterns were indicated by marking protein names and arrows in red (increased expression) or blue (decreased expression). FNR: ferredoxin-NADP reductase; Fd: ferredoxin; ACC: 1-aminocyclopropane-1-carboxylate; ACCO: 1-aminocyclopropane-1-carboxylate oxidase; ADC: arginine decarboxylase; AdoMetsynthase: S-adenosylmethionine synthetase; ADP: adenosine diphosphate; ALA: 5-aminolevulinic acid; APX: ascorbate peroxidase; Arg: arginine; ASA: ascorbic acid; ASP: aspartic acid; ATP: adenosine triphosphate; 1,3-BPGA: 1,3-bisphosphoglycerate; 1,3-BPG: 1,3-bisphosphoglycerate; Cpn21: 10 KD subunit of Chaperonin 21; Cpn60: RuBisCO subunit binding-protein alpha subunit precursor; DAG: diacyl glycerol; dcSAM: S-adenosylmethionine decarboxylation; D-Glu6P: D-Glucose 6-phosphate; DHAR: dehydroascorbate reductase; EF: elongation factors; EMP: Embden-Meyerhof-Parnas pathway; FBP: fructose-1,6-bisphosphate; FBPaldose: fructose-1,6-bisphosphate aldose; FBPase: fructose-1,6-bisphosphatase; FKBP-PPlase: FK506 binding protein peptidyl-prolylisomerases; F6P: fructose-6-phosphate; GAPDH: glyceraldehyde-3-phosphate dehydrogenase; GDP-L-Gal: GDP-L-galactose; Glu: glutamic; GME: GDP-D-mannose-3,5-epimerase; G1P: glucose-1-phosphate; G3P: Glyceraldehyde-3-phosphate; G6P: glucose6-phosphate; G6PD: glucose-6-phosphate dehydrogenase; GR: glutathione reductase; GSA: glutamate-1-semialdehyde 2,1-aminomutase; GSSG: oxidized glutathione; GSH: reduced glutathione; GST: glutathione-S-transferase; HMP: hexose-monophophate-pathway; HSP70: heat shock protein 70; L-AsA: L-ascorbic acid; MDHA: monodehydroasorbate; MDHAR: monodehydroasorbate reductase; Met: methionine; NADP-MDH: NADP-Malate dehydrogenase; OAA: oxalacetic acid; PEP: phosphoenolpyruvate; PEPC: phosphoenolpyruvate carboxylase; 2PG: 2-phosphoglycerate; 3PG: 3-phosphoglycerate; 3-PGA: 3-phosphoglycerate; PGK: phosphoglycerate kinase; 6-PG-δ-lactone: 6-phosphoglucono—δ-lactone; 6PGLS: 6-phosphogluconolactonase; PPDK: pyruvate orthophosphate dikinase; Q: coenzyme-Q; QH2: Coenzyme-QH2; RCA: ribulose bisphosphate carboxylase/oxygenase activase; R5P: ribose-5-phosphate; RuBP: Ribulose-1,5-diphosphate; Ru5P: Ribulose-5-phosphate; SAM: s-adenosyl methionine; SBP: sedoheptulose-1,7-diphosphate; SHMT: serine-glycine hydroxymethyltransferase; SOD: superoxide dismutase; S6P: sucrose-6-phosphate; S7P: 7-Phosphosedoheptose; SPDS: spermidine synthase; SPP: sucrose-6-phosphate phosphohydrolase; SQD1: UDP-sulfoquinovose synthase; SQD2: SQDG synthase; SQDG: sulfoquinovosyl diacylglycerol; TCA cycle: Tricarboxylic acid cycle; TK: transketolase; UDPG: uridine diphosphoglucose; UDP-SQ: UDP-sulfoquinovosyl; Xu5P: Xylulose-5-phosphate.

Candidate Homo sapiens genes, from OCR of the figure and alias matching: PEPC, GAPDH, GIP, SOD2
